1-(5-isoquinolinylsulfonyl)-3-methylpiperazine
Rattus norvegicus, Comparative Toxicogenomics Database, MeSH C080501

Interactions in context:
- 1-(5-isoquinolinylsulfonyl)-3-methylpiperazine inhibits the reaction [benz(a)anthracene results in increased activity of CYP1A1 protein] (PMID 7587946)
- 1-(5-isoquinolinylsulfonyl)-3-methylpiperazine inhibits the reaction [benz(a)anthracene results in increased activity of GSTA2 protein] (PMID 7587946)
- 1-(5-isoquinolinylsulfonyl)-3-methylpiperazine inhibits the reaction [benz(a)anthracene results in increased activity of NQO1 protein] (PMID 7587946)
